H4C1: pathway-derived functional interactions
Reactome functional interaction network. Organism: Homo sapiens.

- H4C1 acts on [activation] CCNH, CDK7, ERCC2, ERCC3, GTF2H1, GTF2H2, GTF2H3, GTF2H4, GTF2H5, MNAT1.
- H4C1 acts on [catalysis, shared input] RPS27A, SUMO2, UBA52, UBB, UBC.
- H4C1 acts on [catalysis] EYA1, EYA2.
- H4C1 acts on and is acted on by [activation, catalysis, same complex, shared input] HDAC1, PRMT6, SIN3A.
- H4C1 acts on and is acted on by [activation, catalysis] POLR1A, POLR1B, POLR1C, POLR1D, POLR1E, POLR1F, POLR1G, POLR1H, TAF1A, TAF1B, TAF1C, TAF1D, TBP.
- H4C1 acts on and is acted on by [catalysis, same complex, same reaction, shared input] H3-3A, H3C1, H3C15, RAD21, SMC1A, SMC3, STAG1, STAG2.
- H4C1 acts on and is acted on by [catalysis, same complex, shared input] H2AX, H3-4, REC8, SMC1B, STAG3, SYCP2, SYCP3.
- H4C1 acts on and is acted on by [catalysis, shared input] SUMO1, UBE2I.
- H4C1 acts on and is acted on by [catalysis] EYA3.
- H4C1 acts on and is inhibited (-) by [activation, inhibition, same complex, same reaction, shared input] EGR2.
- H4C1 acts on and is inhibited (-) by [activation, inhibition] HOXB3.
- H4C1 inhibits (-) [inhibition, same complex, same reaction, shared input] KMT2A, POLR2A, POLR2B, POLR2C, POLR2D, POLR2G, POLR2I, POLR2J.
- H4C1 inhibits (-) [inhibition, same complex, shared input] GATA1, KMT2B, SETD1A, ZFPM1.
- H4C1 inhibits (-) and is acted on by [activation, catalysis, inhibition] KDM6B.
- H4C1 inhibits (-) and is acted on by [catalysis, inhibition, same complex, same reaction, shared input] ASH2L, DPY30, EP300, KMT2C, KMT2D, RBBP5, WDR5.
- H4C1 inhibits (-) and is acted on by [catalysis, inhibition, same complex, shared input] KAT2B, PRMT1.
- H4C1 is acted on by [activation, catalysis, inhibition, same complex, same reaction, shared input] POLR2E, POLR2F, POLR2H, POLR2K, POLR2L.
- H4C1 is acted on by [activation, catalysis, same complex, shared input] SIRT1.
- H4C1 is acted on by [activation, same complex, shared input] ATRX, DAXX, GPS2, HDAC3, NCAPD3, NCAPG2, NCAPH2, NCOR1, NCOR2, SMC2, SMC4, TBL1X, TBL1XR1.
- H4C1 is acted on by [activation, same complex] AJUBA.
- H4C1 is acted on by [activation] HOXA1, MND1, PSMC3IP, RAD51C, RB1, TEX15.
- H4C1 is acted on by [catalysis, expression control, same complex, shared input] HDAC2, SETDB1.
- H4C1 is acted on by [catalysis, expression control] SMARCA4, SMARCB1.
- H4C1 is acted on by [catalysis, same complex, same reaction, shared input] KDM6A, NCOA6, PAGR1, PAXIP1.
- H4C1 is acted on by [catalysis, same complex, shared input] ATF2, ATF7IP, ATR, BRCA1, CHD3, CHD4, CHEK2, CREBBP, DNMT1, DNMT3A, DNMT3B, DNMT3L, EED, EZH2, KAT5, MBD3, MORC2, MPHOSPH8, MTA1, MTA2, MTA3, PPHLN1, RBBP4, RBBP7, RRP8, SMARCA5, SUV39H1, SUZ12, TASOR.
- H4C1 is acted on by [catalysis, same complex] PHF8, RUVBL1.
- H4C1 is acted on by [catalysis, shared input] HIRA, NPM2, SUMO3.
- H4C1 is acted on by [catalysis] ACTB, ACTL6A, AICDA, ARID1A, ARID1B, ARID4B, BAZ1B, BAZ2A, BCL7A, BCL7B, BCL7C, BCL9, BCL9L, BRD8, C19ORF84, CCNB1, CDK1, CLOCK, CTNNB1, DDX21, DEK, DMAP1, DPF1, DPF2, DPF3, EHMT1, EHMT2, ELP1, ELP2, ELP3, ELP4, ELP5, ELP6, EP400, EPC1, ERCC6, HAT1, HCFC1, ING3, JMJD6, KANSL1, KANSL2, KANSL3, KAT2A, KAT8, KMT5A, KMT5B, KMT5C, LEF1, MAPK11, MAPK14, MAPKAPK3, MCRS1, MEAF6, MEN1, MORF4L1, MORF4L2, MRGBP, MSL1, MSL2, MSL3, MYBBP1A, MYO1C, OGT, PHF20, PIWIL4, PPP5C, PRDM9, PYGO1, PYGO2, RNF4, RUVBL2, SAP130, SAP18, SAP30, SAP30BP, SAP30L, SF3B1, SMARCA2, SMARCC1, SMARCC2, SMARCD1, SMARCD2, SMARCD3, SMARCE1, SPOCD1, SS18, SS18L1, SUDS3, TCF7L2, TRRAP, TTF1, UNG, VPS72, YEATS4.
- H4C1 is acted on by [expression control, same complex, shared input] FOXA1, SIRT6.
- H4C1 is acted on by [expression control, same complex] CTCF.
- H4C1 is acted on by [expression control] FOXA2, NR3C1, TAF1, TAF7.
- H4C1 is functionally linked, without direction, to [activation, inhibition] CDK5, UBTF.
- H4C1 is functionally linked, without direction, to [expression control, inhibition, same complex, shared input] TRIM28.
- H4C1 is functionally linked, without direction, to [same complex, same reaction, shared input] CBFB, ESR1, H2AC6, HOXB1, MBD2, MEIS1, NCOA3, ORC1, PBX1, PKNOX1, RUNX1, RXRA.
- H4C1 is functionally linked, without direction, to [same complex, same reaction] RARA, RARG.
- H4C1 is functionally linked, without direction, to [same complex, shared input] ABRAXAS1, ACD, AEBP2, AGO1, AGO2, APBB1, APCS, AR, ATM, BABAM1, BABAM2, BARD1, BMI1, BRCA2, BRCC3, CBX1, CBX2, CBX3, CBX4, CBX5, CBX6, CBX8, CCNC, CDK4, CDK8, CENPC, CENPH, CENPI, CENPK, CENPL, CENPM, CENPN, CENPO, CENPP, CENPQ, CENPS, CENPT, CENPU, CENPW, CENPX, DCLRE1C, DMC1, DPPA3, FOS, GATA3, H1-8, HERC2, ITGB3BP, JARID2, JUN, KDM1A, KDM4A, KDM4B, KDM4C, KNL1, LMNA, LMNB1, MAFB, MAPK8, MDC1, MED1, MED10, MED12, MED13, MED14, MED16, MED17, MED20, MED23, MED24, MED27, MED30, MED31, MED4, MED6, MED7, METTL23, MIS18A, MIS18BP1, MRE11, MTF2, MTREX, NBN, NCOA1, NCOA2, NCOA4, NEIL3, NR5A2, NSD2, OIP5, PAX6, PHC1, PHC2, PHC3, PHF1, PHF19, PIAS4, PKN1, PLK1, PML, POT1, POU2F1, PPARG, PPARGC1A, PPARGC1B, RAD50, RAD51, RBM7, RIF1, RING1, RNF168, RNF2, RNF8, RPA1, RPA2, RPA3, RSF1, SCMH1, STPG4, SUN1, SUN2, SYNE1, SYNE2, TERF1, TERF2, TERF2IP, TET3, TINF2, TP53BP1, UBE2N, UBE2V2, UHRF1, UIMC1, ZCCHC8, ZNF217, ZNF93.
- H4C1 is functionally linked, without direction, to [same complex] CENPA, HJURP, NPM1, PCGF2, RARB, YY1.
- H4C1 is functionally linked, without direction, to [same reaction] CNOT6, CNOT9, FOSB, JUND, PIAS2, ZNF335.
- H4C1 is functionally linked, without direction, to [shared input] BLM, FABP4, MSH4, MSH5, TOP3A, XRCC5, XRCC6.